Cttnbp2nl (MGI:MGI:1933137)
GO-CAM causal activity model. Organism: Mus musculus.

Annotated activities:
- Cttnbp2nl acts causally upstream of or within negative regulation of transporter activity [sequence orthology: GO_REF:0000008]
- Cttnbp2nl acts causally upstream of or within negative regulation of transmembrane transport [sequence orthology: GO_REF:0000008]
- Cttnbp2nl acts causally upstream of or within protein dephosphorylation (input Gja1) [direct assay: PMID 24218568]
- Cttnbp2nl acts causally upstream of or within protein dephosphorylation [sequence orthology: GO_REF:0000008]
- Cttnbp2nl has protein phosphatase 2A binding [sequence orthology: GO_REF:0000008]